SEI1 (SGD:S000004396)
GO-CAM causal activity model. Organism: Saccharomyces cerevisiae S288C.

Annotated activities:
- SEI1 acts in lipid droplet formation [mutant phenotype: PMID 32349126]
- SEI1 acts in positive regulation of lipid biosynthetic process [mutant phenotype: PMID 32349126]
- SEI1 acts causally upstream of or within phospholipid homeostasis (part of nuclear envelope organization; occurs in nuclear inner membrane; primary input phosphatidic acid) [mutant phenotype: PMID 39622802]
- SEI1 acts causally upstream of or within acylglycerol homeostasis (occurs in nuclear inner membrane; primary input diglyceride) [mutant phenotype: PMID 39622802]
- SEI1 acts in lipid droplet organization [mutant phenotype: PMID 18093937, PMID 18250201, PMID 25540432, PMID 26572621]
- SEI1 acts in intracellular protein localization [mutant phenotype: PMID 32349126]
- SEI1 acts in negative regulation of sphingolipid biosynthetic process [mutant phenotype: PMID 31594806]
- SEI1 has protein homodimerization activity [direct assay: PMID 41309574]
Other statements:
- SEI1 (located in cortical endoplasmic reticulum) [direct assay: PMID 18250201]
- SEI1 (located in endoplasmic reticulum membrane) [direct assay: PMID 24434579]
- SEI1 (located in endoplasmic reticulum) [direct assay: PMID 18093937]
- SEI1 (located in endoplasmic reticulum) [direct assay: PMID 31594806]